# E2F8 (E2F transcription factor 8)

Organism: Homo sapiens
Source: TRRUST v2
Content: regulatory links found by sentence-based text mining and checked by hand

Repressed targets (1):
- E2F1 (E2F transcription factor 1): PMID 18202719

Targets, direction not stated (1):
- CCND1 (cyclin D1): PMID 20068156
